GCH1 (GTP cyclohydrolase 1)
Signalling relations curated in SPIKE. Organism: Homo sapiens.

- Interacts with: KPNA6 (IP) [PMID 16713569]; GCHFR (Y2H) [PMID 16696853, 17145710]; GCH1 (Y2H) [PMID 16696853]; GCH1 (Y2H) [PMID 16696853]; SP3 (Y2H) [PMID 16696853, 17145710]; CNRIP1 (Y2H) [PMID 16696853, 17145710]; RAB26 (Y2H) [PMID 17145710]; RLF (Y2H) [PMID 17145710]; HSPA8 (Y2H) [PMID 16696853, 17145710]; KPNA5 (IP) [PMID 16713569]; AHSA1 (Y2H) [PMID 16696853, 17145710]